Purine nucleotide biosynthesis in Salmonella typhimurium (strain LT2 / SGSC1412 / ATCC 700720)

Class: Purine metabolism

Regulator: HTH-type transcriptional repressor PurR, gene purR (STM1430), UniProt O68446
  Function: Is the main repressor of the genes involved in the de novo synthesis of purine nucleotides, regulating purB, purC, purEK, purF, purHD, purL, purMN and guaBA expression. PurR is allosterically activated to bind its cognate DNA by binding the purine corepressors, hypoxanthine or guanine, thereby effecting transcription repression.
